Left side:
- (4R)-limonene: CHEBI:15382; formula C10H16, charge 0; SMILES C=C(C)[C@H]1CC=C(C)CC1
- reduced [NADPH--hemoprotein reductase]: GENERIC:11964; reactive part FMNH2 (CHEBI:57618)
- O2 [dioxygen]: CHEBI:15379; formula O2, charge 0; SMILES O=O
Right side:
- (1R,6S)-isopiperitenol [(+)-trans-isopiperitenol]: CHEBI:169979; formula C10H16O, charge 0; SMILES C=C(C)[C@@H]1CCC(C)=C[C@H]1O
- oxidized [NADPH--hemoprotein reductase]: GENERIC:11965; reactive part FMN (CHEBI:58210)
- H2O [water]: CHEBI:15377; formula H2O, charge 0; SMILES O
- H(+) [hydron]: CHEBI:15378; formula H, charge 1; SMILES [H+]
Reaction SMILES (left to right): [H][C@]1(C(=C)C)CC=C(C)CC1.CC1=C(C)C=C2C(=C1)NC1=C(NC(=O)NC1=O)N2C[C@H](O)[C@H](O)[C@H](O)COP(=O)([O-])[O-].O=O>>C=C(C)[C@@H]1CCC(C)=C[C@H]1O.CC1=C(C)C=C2C(=C1)/N=C1/C(=O)[N-]C(=O)N=C1N2C[C@H](O)[C@H](O)[C@H](O)COP(=O)([O-])[O-].[H]O[H].[H+]
Status: approved, chemically balanced.

Enzymes curated in Swiss-Prot (1 proteins, 1 organisms):
- Origanum vulgare (Wild marjoram): CYP71D178, Cytochrome P450 71D178 (P0DO35; physiological direction left-to-right; experimental)

These participants make up RHEA:67416: (4R)-limonene + reduced [NADPH--hemoprotein reductase] + O2 = (1R,6S)-isopiperitenol + oxidized [NADPH--hemoprotein reductase] + H2O + H(+)
Comment: Published in: C. Crocoll. (2010) Biosynthesis of the phenolic monoterpenes, thymol and carvacrol, by terpene synthases and cytochrome P450s in oregano and thyme. PhD Thesis. Friedrich-Schiller-Universitat, Jena, Germany
